sodium arsenate
Danio rerio, Comparative Toxicogenomics Database, MeSH C009277

Sodium arsenate results in increased expression of mRNA:
- aass, abca1a, abcb7, abhd4, acaa2, acat2, aco2, acp6, acta1a, actr10, actr1b, actr2a, acy1, adamtsl7, adipor1a, agk, agt, aifm2, aifm4, akr1a1b, aktip, aldocb, alg5, alyref, amt, anxa13, ap1s3b, ap2m1a, arcn1a, arf4a, arf5, arhgap5, arhgef18a, arih1, arrdc3a, arrdc3b, asb12a, atg4b, atp6v0ca, atp6v1c1a, atp6v1d, atp6v1h, atp8b5b, babam2, baxb, bbs5, bcas2, bcl2l10, blmh, bloc1s1, bnip3lb, brd2a, brd9, bsdc1, btg2, bzw1a, c1galt1c1, c1ql4l, c3a.2, c3a.3, c9, cabp5a, calr3b, camk1da, card9, carmil2, cars1, cbln11, cbx7a, ccdc124, ccdc6b, ccdc90b, ccn2a, cct2, cd63, cd82b, cd9a, cd9b, cdc37, cdc42ep4a, cdh17, cdh2, cdkn3, cdnf, cds2, cenpx, ces2a, cfh, cfhl2, chid1, chmp2bb, ciapin1, cib1, cited4b, cldn15lb, cldn2, cldn3d, cldn7b, clgn, clpp, cmasa, cmbl, cmtr1, cog2, col11a2, commd7, copb1, cops5, copz2, cox6b1, cpn1, crata, crb3b, crp4, cryz, cryzl1, csnk2b, cst3, cstf1, cstf2, ctps1b, ctss2.2, cul3a, cutc, cxxc1b, cyp2aa2, cyp2aa4, cyp2k19, cyp3c1, cyp3c3, DAP1B, dap3, dcaf11, dcbld1, dctd, ddc, ddx39b, dennd2da, derl3, dhrs13a.1, dhrs13l1, dip2ba, dpm3, dpp3, dpy30, drg2, ebna1bp2, echdc2, eef1a1l2, egfra (PMID 23922661)
- ehd1a, eif2b5, eif3f, eif3hb, eif4e2rs1, elovl1a, emc6, emc9, eno1a, eny2, epcam, ephx2, ergic2, erh, etv5a, ewsr1b, exoc1, ezra, f9b, fam32a, fbxw4, fcf1, fdps, fgf17, fkbp2, fosl2, fth1a, fth1b, ftr82, fundc2, fzd6, fzr1a, gabarapa, gadd45aa, gadd45bb, gadd45ga, gatm, gbp4, gck, gcshb, gdpd1, get3, gfer, ghitm, gjb8, glb1l, gli2b, gls2b, gna12a, gnai2a, gng12a, gnptg, golt1bb, gpatch11, grpel2, gsr, gsta.2, gsto2, gstt1b, gtf2h4, gtpbp1, guk1a, h2ax, haao, hebp2, hectd1, herpud1, hlx1, hmgb3a, homeza, hprt1, hs3st1l2, hsd17b14, htatip2, id1, ide, idh1, idh3g, ifitm1, igdcc3, il7r, ildr1a, impact, irf6, irg1l, isoc1, itih3b.1, itln3, junba, kgd4, kifbp, klf11b, klf12a, kras, krt18a.1, kyat1, lamp2, lap3, lect2.1, lgals2b, lix1l, lman2, lpgat1, lrrc59, lrrfip2, lsm12b, lxn, lygl1, lyrm2, manea, maoa, map1lc3b, marcksl1a, mcfd2, mcrs1, mcts1, mdka, mdm2, metap2b, mgst1.1, mgst1.2, mgst3b, mhc1ufa, micu2, mmp13a.1, mogs, morf4l1, mov10b.1, mrpl11, mrpl13, mrpl20, mrpl24, mrpl30, mrpl36, mrpl45, mrps33, mrps34, mst1, mtpn, myl6, myl9b, naa20, nadkb, nansa, napgb, ndufa7, ndufaf2, ndufs4, nherf1a, nipa1 (PMID 23922661)
- nipa2, nme2b.2, nmnat1, nr0b2b, nr1h4, nr2f2, nr2f5, nr2f6a, nr5a1a, nucb1, nudcd3, nudt2, nup54, oaz1a, odc1, olfml3b, or70a2, ostc, pabpc1a, pacc1, papss2b, pax9, pbxip1b, pcgf5b, pdcd11, pdcd6ip, pdia2, pdia4, pdlim1, pds5a, pelo, pfdn2, pfkfb3, pfn2b, pgm3, pgp, pgrmc1, phf20l1, pin4, pitrm1, pkma, plekha1a, pmela, polr1c, polr2d, ppat, ppp1r13l, ppp4cb, ppp6c, prcp, prmt5, prmt7, prps1b, prpsap2, psat1, psen1, psma3, psma8, psmb4, psmb7, psmc1b, psmc4, psmd3, psmd4a, psmd7, psmf1, pter, ptger2a, ptges2, ptp4a1, ptrhd1, pus7, pwp1, pxk, pygb, rab11bb, rab1ba, rab1bb, rab20, rabac1, rabl3, rap1b, rap2b, rasgef1bb, rbbp6, rbks, rbm34, rbm41, rchy1, rcvrn2, rgs2, rhoab, rhoac, rhogb, rnd2, rnf121, rnf14, rnf40, rpa1, rpl10a, rpl17, rpl23a, rpl37, rps2, rps26, rpz, rwdd4, ryk, s1pr1, saga, samm50, sccpdhb, scfd1, scg5, sdc4, sdcbp, sdf2, sdf2l1, sec11a, sec22bb, seh1l, selenok, selenot2, selenow2b, septin7a, serpina10a, serpina7, serpinb1, serpine1, serpinf2b, sgk1, slc15a2, slc16a8, slc16a9a, slc67a1, slc25a12, slc35h1, slc39a3, slc39a9, slc40a1, slc43a3b, slc5a6a, slka, smap1, smurf1, smyd1a, snap23.2, snap25a, snu13a, snx10b (PMID 23922661)
- snx5, snx9b, sp5a, spi1a, spra, sqor, sqstm1, srp9, ss18, stag2a, sucla2, suds3, sult1st5, sult6b1, surf1, surf4l, synj2bp, sypl2a, tada3l, tafazzin, tagln2, TAPBP, tax1bp1b, tbc1d5, tbca, tent5ba, tfa, tfpia, thrsp, tigarb, timm10, timp2b, tmed7, tmem167a, tmem181, tmem184a, cdc50ab, tmem33, tmem86b, tmx4, tnip1, tnmd, tnr, tpk1, tpm3, tpm4a, tpst1, tuft1a, tusc3, tut1, twist1b, txna, txnl1, ubb, ube2j1, ube2l3a, ubqln4, ucp2, uggt2, ugt5a2, ugt5c3, uqcrc1, usp39, vcam1b, vcp, vps26b, vps28, vps35, wars1, wasla, wdr45b, wdr77, wipi2, wsb1, wwox, xkr8.3, xpnpep1, yju2, ykt6, zc3hc1, zcchc17, zfand2a, znf395a (PMID 23922661)
- abcc4, actb1, actb2, alas1, aldoaa, apex1, atp1a1a.4, atp5f1d, ccng1, cdkn1bb, cfl1, copa, cox6a1, ctnna1, ctnnb2, ctsd, ctsla, ddost, dhdh.1, egln3, eif2s1a, eif2s2, eif2s3, eif4a1a, epb41b, ercc8, fth1a, gadd45ba, gpia, gpx1a, gpx4b, gsto1, gstp1.2, gstt2, has2, hif1ab, hmox1a, hsp70.3, hsp90aa1.1, hsp90ab1, hspa4b, hspa4l, hspa8, hspa9, hspd1, hspe1, hyou1, jak1, kars1, kdelr2a, klc1b, krt8, ldhba, mapkapk2a, mat2aa, mcl1a, mgrn1a, mt2, ndufab1b, ndufb4, pcxb, pdia6, pfn2a, pgk1, prdx3, prmt1, psma4, psma5, psma6a, psmb1, psmb5, psmb6, psmb8a, psmb9b, psmc2, qars1, rab11a, rab11ba, rab14, rab1ab, rab2a, RAB35, rab5aa, rab6a, rab7a, rac1a, ran, rpa2, rpl7l1, rpn1, rpn2, rps27l, rrbp1b, sars1, sdha, sms, sod2, srp54, ssr2, ssr3, stat1a, taldo1, TOMM20, tuba5, tuba8l4, tubb4bb, txnipa, txnrd3, uba1, ube2a, ube2v2, ugdh, uqcrc2b, vars2, xrcc6, yars1 (PMID 16882884)
- atm, cxcr3.1, cyp1a, cyp2y3, fmo5, ptgs1, tp53, ugt1ab, unga, xrcc2 (PMID 24349563)
- abcc5 (PMID 20869459)
- dnmt1 (PMID 38833692)

Sodium arsenate results in decreased expression of mRNA:
- aamp, abcc4, abcd3a, acat1, acot9.2, acsl5, adh5, adh8a, adh8b, adhfe1, adss2l, agmat, agpat3, agps, agtr2, agxta, agxtb, ahcy, ak4, alas2, aldh2.1, aldh6a1, aldob, allc, amy2a, angptl2b, ankrd1b, anpepb.1, anxa2b, apoa1a, apoea, aqp3a, arcn1b, arglu1a, arglu1b, arl2bp, arl4ab, arl4d, arl5c, armc1l, atp1a1a.4, atp5mc3b, atp5mg, atxn3, b2m, hbba1, bco2a, bfb, bida, blvrb, btg1, c1qb, c1qc, c6ast3, c8g, ca2, cahz, calr, caprin1b, capsla, carhsp1, cat, cav2, cbll1, cbln13, cbln9, cbsa, ccdc28a, cct8, cd74a, cd74b, cd82a, cd99, cdab, cdc25b, cdo1, cel.1, cel.2, cetp, cfap263, cfap77, cfl2, cfp, chac1, chfr, chia.2, chia.3, cldn1, cldna, clk2a, cndp2, comtd1a, coq4, cotl1, cox7a1, cox7a2l, cpa1, cpa2, cpa4, cpa5, cpb1, cpt1b, crp3, cry1a, ctrb.1, ctsl.1, cyp11c1, cyp2k18, cyp2k22, cyp2n13, cyp2r1, cyp2x9, cyp4v2a, cyp51a1, cyp7a1, cyp8b1.1, dazl, dcxr, ddrgk1, ddx21, ddx39aa, dgat1a, dhcr24, dhtkd1, dio1, dlst, dnaaf4, dnal4b, dnase1, dnph1, dpys, dusp22b, dusp23b, dusp6, dynll2b, eef2k, eepd1, efhc2, ehhadh, eif1axa, eif2s1b, eif3c, eif3ea, eif3ha, eif3m, eif4a2, eif4e2, eif4ebp3, eif6, ela2 (PMID 23922661)
- ela2l, ela3l, enc1, enkur, enpep, enpp1, ephx1, eps8l3b, esco2, esd, etnppl, exosc3, ext1c, f9a, fabp10a, fabp1b.1, fabp2, fabp7a, fads2, fbp1b, fbxw11a, fkbp4, fkbp5, fntb, foxm1, foxo3b, fpgs, ftcd, fxyd6l, g6pc1a.2, gamt, gas6, gbp1, gcat, gcga, gcnt4a, ghrb, gip, gjb1a, gldc, glula, gper1, grhprb, grna.1, gtpbp4, gyg1a, h3f3b.1, h3f3c, hacd2, hadh, hal, hax1, hbaa1, hexim1, hgd, hlfa, hmgcrb, hmox1a, hnf4g, hormad1, hp1bp3, hpda, hpxa, hsd17b3, hsd17b8, hsd3b7, hsf2, hspa8, hspa9, hyi, icn2, ift20, ift27, igfbp2a, igfbp5a, impdh1b, ing4, insl3, ipo7, isoc2, jun, khdc4, klf11a, klf9, krt4, lbh, ldhbb, lgalsla, lpar2b, lrata, lrrc17, lrrc23, mad2l1, maf1a, mafba, mak, mbl2, mccc2, mcl1b, mcm2, mdh1b, meig1, metap1, metap1d, mfge8b, mfsd2ab, mhc1uba, mhc2dab, mibp, mki67, mkln1, mknk2a, mlf2, mmp2, mospd2, mpc2b, mpdu1a, mrpl48, mrpl57, mrps18a, msmo1, mttp, n4bp2, nceh1a, ndufs8a, nedd9, nfia, nfil3-6, nfkbiab, nfkbib, ngrn, nme2b.1, nop10, nop2, nr0b2a, nr1d1, nr5a5, nsa2, nt5dc2, nutf2l, ola1, olfm1b, opa3, orc3, p4ha2, pabpc4, pah, papolg, papss2a, paxip1 (PMID 23922661)
- pck1, pck2, pdf, per1b, pfkfb4b, pgam1a, pgam2, phf20b, phka1a, phospho2, pik3r1, pik3r3a, pin1, pithd1, pkp2, pkp3a, plp1b, pm20d1.1, pno1, pnp4b, pnp5a, pnpo, polr2k, pomp, pop5, ppcs, ppdpfa, ppl, ppp1r3ca, prc1a, prdx2, prelid1a, prkab1a, prox1a, prss1, psmb2, psmb8f, psmc2, ptk6b, ptmaa, pus7l, pvalb6, rack1, rad1, rad18, raph1b, rbck1, rbp2a, rbp2b, rdh1, reep2, rgcc, rgrb, rida, rpl12, rpl13, rpl18, rpl22l1, rpl26, rpl39, rpl5b, rpp25l, rprd2a, rps21, rps24, rrs1, rsl24d1, rtn4b, rxrgb, sat1a.1, sat2a.2, scp2a, selenoj, selenop, selp, sf3a1, sfrp5, sh3bgrl2, sin3b, slc13a1, slc13a2, slc22a2, slc25a55a, slc25a38a, slc25a43, slc25a5, slc26a5, slc27a2a, slc27a6, slc37a4a, slc38a2, slc38a5b, slc38a4, slc4a1a, slc5a1, slc6a19a.1, slc7a2, slc7a3a, slc9a3.1, snu13b, spag7, spoplb, spsb4b, srd5a2a, srsf1b, ssbp4, ssr1, sst1.1, ssu72, st7, stmn1b, sult1st6, sult2st1, sumo2b, syce2, sycn.2, sycp1, sycp3, tac4, tacc3, taf5, tamalin, tat, tcnba, tdh, tdo2a, tdo2b, tdrd1, terf2, tgfbr1a, tial1, timp2a, tmem161b, tmem242, tmem37, tob1b, TOMM20, tpi1b, trappc1, tsc22d3, tsn, ttc4, tuba7l, tyw5, u2surp, ube2wb, ube3c, ucp1, ugl, ugt5b4 (PMID 23922661)
- upp2, uqcrh, uqcrq, vamp5, vil1, vtg1, vtg2, vtg4, vtg5, wasb, wdr47b, wdr5, ypel3, zfp36l1b, znf395b, znrf1, zranb2 (PMID 23922661)
- apoba, ar, cki, cpt1aa, dio2, dnmt1, esr2b, f7, f7i, f9a, fabp3, fgfr4, gata2a, hbae1.1, hnf1ba, hoxd4a, hsd11b2, igf1, inhbaa, pdx1, irx1b, krt5, lpla, mafb, met, mgll, nr1d2b, pdgfaa, pla2g4aa, RBP1, serpina1, serpinc1, SLC27A3, spon2b, tgfbi, vim (PMID 16882884)
- bcl2l1, casp8, ccnd1, ccng1, ddb1, ddit3, dnaja3a, e2f1, egr1, ercc3, hmox1a, hsp90b1, hspa14, hspa4b, hspa5, hspb1, hspd1, hspe1, mdm2, nsfa, pcna, pora, rad23aa, rad50, st13, tnfrsfa, traf4a (PMID 24349563)
- gstp1.1, mbpa (PMID 38833692)

Effects on cell and tissue processes:
- sodium arsenate results in increased larval behavior, in Embryo, Nonmammalian (PMID 38833692)
- sodium arsenate results in increased positive regulation of leukocyte proliferation, in Neutrophils (PMID 29902668)
